The Large Conductance Mechanosensitive Ion Channel (MscL) Family (TC 1.A.22)
============================================================

Transporter Classification Database family. Class 1: Channels/Pores; subclass 1.A: α-Type Channels. 14 transport systems.

1.A.22.1.1  Large mechanosensitive ion channel: MscL, with a subunit size of 136 aas with 2 TMSs; it catalyzes efflux of ions (slightly cation selective), osmolytes and small proteins. Residues in the putative primary gate are present in the first TMS (Levin and Blount 2004). Protein-lipid interactions are important for gating, dependent on TMS tilting (Iscla et al., 2011b). The carboxyl-terminal cytoplasmic helices assemble into a pentameric bundle that resembles cartilage oligomeric matrix protein, and these are required for the selective formation of the pentamer (Ando et al. 2015). Lysophospholipids can increase the size of particles that can be transported (Foo et al. 2015). 500 - 700 channels are needed for 80% survival follwing a large changes in osmotic pressure, a number of channels similar to that found in wild type E. coli cells (Chure et al. 2018). its activation threshold decreases with membrane thickness; the membrane-thickness-dependent MscL opening mainly arises from structural changes in MscL to match the altered membrane thickness by stretching (Katsuta et al. 2018). MscL can provide a route for antibiotic entry into the E. coli cell, and agonists are available to facilitate their entry (Wray et al. 2020; Zhao et al. 2020). MscL has been used to design a synthetic mechanosensitive signaling pathway in compartmentalized artificial cells (Hindley et al. 2019). Available information at the ultrastructural level on lipids tightly bound to transport proteins and the impact of altered bulk membrane lipid composition has been reviewed (Stieger et al. 2021). Competition between hydrophobic mismatch and tension may result in opening tension for MscL (Wiggins and Phillips 2004). The amphipathic N-terminal helix of MscL acts as a crucial structural element during tension-induced gating, both stabilizing the closed state and coupling the channel to the membrane (Bavi et al. 2016).
  Example: MscL of E. coli (P0A742) [Bacteria]
  Substrates: ion, osmolyte
  Protein: mscL (P0A742) - Large-conductance mechanosensitive channel - Escherichia coli (strain K12) - 2 TMS - Cell inner membrane / Multi-pass membrane protein
  Structures: 1KYK, 1KYL, 1KYM, 4LKU
  PMIDs: 7511799, 8063098, 9278503, 16738553, 8412700, 8890153, 9856938, 10202137, 15919996
  Pfam: PF01741

1.A.22.1.2  Large mechanosensitive ion channel of 151 aas and 2 TMSs. The 3-D structure is known, and it may reflect a nearly closed rather than fully closed state. Modeling support a clockwise rotation of the pore-forming first TMS promotes gating (Bartlett et al. 2004).
  Example: MscL of Mycobacterium tuberculosis (P0A5K8) [Bacteria]
  Substrates: ion
  Protein: mscL (P0A5K8) - Large-conductance mechanosensitive channel - Mycobacterium tuberculosis (strain CDC 1551 / Oshkosh) - 2 TMS - Cell membrane / Multi-pass membrane protein
  Structures: 2oar
  PMIDs: 9634230, 12218036
  Pfam: PF01741

1.A.22.1.3  MscL; catalyzes ion and osmolyte release following osmmotic downshiftBacteriaMscL (YwpC) of Bacillus subtilis
  Substrates: ion, osmolyte
  Protein: mscL (P94585) - Large-conductance mechanosensitive channel - Bacillus subtilis (strain 168) - 2 TMS - Cell membrane / Multi-pass membrane protein
  PMIDs: 9353933, 9384377
  Pfam: PF01741

1.A.22.1.4  MscL (activated by arachidonate (Balleza et al., 2010), 45% identical to MscL of Bacillus subtilis (1.A.22.1.3)).
  Example: MscL of Rhizobium etli (Q2KCQ1) [Proteobacteria]
  Substrates: ion
  Protein: mscL (Q2KCQ1) - Large-conductance mechanosensitive channel - Rhizobium etli (strain ATCC 51251 / DSM 11541 / JCM 21823 / NBRC 15573 / CFN 42) - 2 TMS - Cell inner membrane / Multi-pass membrane protein
  PMIDs: 16505379
  Pfam: PF01741

1.A.22.1.5  The pentameric MscL channel (Iscla et al., 2011). The high resolution structure of a proposed closed but expanded tetrameric intermediate state has been determined (Liu et al. 2009). Adhesive forces to surfaces play an important role, next to other established driving forces, in staphylococcal MscL channel gating (Carniello et al. 2020). Thus, transmembrane antibiotic uptake and solute efflux in infectious staphylococcal biofilms is greatly stimulated when bacteria experience adhesion forces from surfaces as in biofilms.
  Example: MscL of Staphylococcus aureus (P68805) [Bacteria]
  Substrates: ion
  Protein: mscL (P68805) - Large-conductance mechanosensitive channel - Staphylococcus aureus (strain NCTC 8325 / PS 47) - 2 TMS - Cell membrane / Multi-pass membrane protein
  PMIDs: 9632260
  Pfam: PF01741

1.A.22.1.6  MscL; rescues cells form osmotic downshift (Bucarey et al., 2012).
  Example: MscL of Micromonospora aurantica (D9T6D3) [Bacteria]
  Substrates: ion
  Protein: D9T6D3 - Large conductance mechanosensitive channel protein - Micromonospora aurantiaca (strain ATCC 27029 / DSM 43813 / JCM 10878 / NBRC 16125 / INA 9442) - 2 TMS
  Pfam: PF01741

1.A.22.1.7  Large-conductance mechanosensitive channel, MscL
  Example: MscL of Synechococcus sp. [Cyanobacteria]
  Substrates: ion
  Protein: mscL (Q5N075) - Large-conductance mechanosensitive channel - Synechococcus sp. (strain ATCC 27144 / PCC 6301 / SAUG 1402/1) (Anacystis nidulans) - 2 TMS - Cell inner membrane / Multi-pass membrane protein
  PMIDs: 17211581
  Pfam: PF01741

1.A.22.1.8  Large-conductance mechanosensitive channel, MscL
  Example: MscL of Leuconostoc citreum [Bacteria]
  Substrates: ion
  Protein: mscL (B1MZU9) - Large-conductance mechanosensitive channel - Leuconostoc citreum (strain KM20) - 2 TMS - Cell membrane / Multi-pass membrane protein
  PMIDs: 18281406
  Pfam: PF01741

1.A.22.1.9  Large-conductance mechanosensitive channel, MscL
  Example: MscL of Renibacterium salmoninarum [Bacteria]
  Substrates: ion
  Protein: mscL (A9WMF7) - Large-conductance mechanosensitive channel - Renibacterium salmoninarum (strain ATCC 33209 / DSM 20767 / JCM 11484 / NBRC 15589 / NCIMB 2235) - 2 TMS - Cell membrane / Multi-pass membrane protein
  PMIDs: 18723615
  Pfam: PF01741

1.A.22.1.10  Osmotic adaptation channel that influences sporulation and secondary metabolite production, Sco3190 (MscL) (Wang et al. 2007).
  Example: Sco3190 of Streptomyces coelicolor [Actinobacteria]
  Substrates: ion
  Protein: Q9KYV5 - Putative mechanosensitive channel - Streptomyces coelicolor (strain ATCC BAA-471 / A3(2) / M145) - 2 TMS

1.A.22.1.11  Large conductance mechanosensitive channel protein, MscL, of 101 aas and 2 TMSs. When the membrane is stretched, MscL responds to the increase of membrane tension and opens a nonselective pore to about 30 A wide, exhibiting a large unitary conductance of approximately 3 nS. The structures of this archaeal MscL, trapped in the closed and expanded intermediate states, has been solved (Li et al. 2015). The comparative analysis of these two new structures reveals significant conformational rearrangements in the different domains of MscL. The large changes observed in the tilt angles of the two transmembrane helices (TMS1 and TMS2) fit well with the helix-pivoting model. Meanwhile, the periplasmic loop region transforms from a folded structure, containing an omega-shaped loop and a short beta-hairpin, to an extended and partly disordered conformation during channel expansion. Moreover, a significant rotating and sliding of the N-terminal helix (N-helix) is coupled to the tilting movements of TMS1 and TMS2. The dynamic relationships between the N-helix and TMS1/TMS2 suggest that the N-helix serves as a membrane-anchored stopper that limits the tilts of TM1 and TM2 in the gating process (Li et al. 2015). Residues I21-T30 in TMS 1 constitute the hydrophobic gate, and the packing of aromatic rings of F23 in each subunit of Ma-MscL is critical to the hydrophobic gate (Zhang et al. 2021). Hydrophilic substitutions of the other functionally important residues, A22 and G26, modulate channel gating by attenuating the hydrophobicity of the F23 constriction.
  Example: MscL of Methanosarcina acetivorans
  Substrates: ion
  Protein: MA_RS11855 (Q8TNK0) - Large conductance mechanosensitive channel protein - Methanosarcina acetivorans (strain ATCC 35395 / DSM 2834 / JCM 12185 / C2A) - 2 TMS
  Structures: 4Y7J, 4Y7K

1.A.22.1.12  MscL protein of 171 aas and 2 or 3 TMSs.
  Example: MscL of Chondrus crispus (Carrageen Irish moss) (Polymorpha crispa)
  Substrates: ion
  Protein: CHC_T00000090001 (R7QNM6) - Uncharacterized protein - Chondrus crispus (Carrageen Irish moss) - 3 TMS

1.A.22.1.13  Putative large-conductance mechanosensitive channel of 101 aas and 2 TMSs.
  Example: MscL channel of Tetraselmis virus 1
  Substrates: molecule
  Protein: AUF82136.1 - putative large-conductance mechanosensitive channel - Tetraselmis virus 1 - 2 TMS

1.A.22.1.14  MscL homologue of 101 aas and 2 TMSs.
  Example: BV-PW1]. [MscL of Cafeteria roenbergensis virus]
  Substrates: molecule
  Protein: YP_003969926.1 - hypothetical protein crov294 - Cafeteria roenbergensis virus BV-PW1 - 2 TMS